Organism: Arabidopsis thaliana
Source: PlantGSEA

Genes (10):
AT1G22410, AT1G48860, AT2G45300, AT5G66120, DHS1, DHS2, EMB1144, MEE32, SK1, SK2

Gene list: CHORISMATE_BIOSYNTHESIS
chorismate biosynthesis
Collection: other
